Sheltrin (Sheltrin (Telomers protection complex))
Signalling relations curated in SPIKE. Organism: Homo sapiens.
THE JOURNAL OF BIOLOGICAL CHEMISTRY VOL. 284, NO. 24, pp. 16061-16065, June 12, 2009

Complex with members: TRF1 complex, TRF2
Downstream: Sheltrin inhibits (-) Telomerase, acting on DKC1 [Osterhage 2009, PMID 19286666] [Smogorzewska 2004, PMID 15189140]